# alginate biosynthesis regulatory protein AlgR AlgR1 (algR, PA5261)

Organism: Pseudomonas aeruginosa PAO1
Location: Cytoplasmic
General function: phosphorelay signal transduction system, positive regulation of cell motility, regulation of response to reactive oxygen species, positive regulation of single-species biofilm formation, bacterial-type flagellum-dependent swarming motility, type IV pilus-dependent motility
Specific function: DNA binding

## Gene Ontology
Function: DNA binding
Process: phosphorelay signal transduction system; positive regulation of cell motility; regulation of response to reactive oxygen species; positive regulation of single-species biofilm formation; bacterial-type flagellum-dependent swarming motility; type IV pilus-dependent motility